Organism: Geobacillus stearothermophilus (Bacillus stearothermophilus)

Sub-pathway: (S)-malate from fumarate
Step 1 of 1: Putative fumarate hydratase class I, gene fumA, UniProt Q04718, EC 4.2.1.2
  (S)-malate = fumarate + H2O [RHEA:12460]
  Cofactors: [4Fe-4S] cluster
  Function: Catalyzes the reversible hydration of fumarate to (S)-malate.
  Evidence for the pathway: by similarity

Pathway: tricarboxylic acid cycle (carbohydrate metabolism) in Geobacillus stearothermophilus (Bacillus stearothermophilus).
